Pathway figure: A Review of Exosomes and their Role in The Tumor Microenvironment and Host–Tumor “Macroenvironment”
Paper: A Review of Exosomes and their Role in The Tumor Microenvironment and Host–Tumor “Macroenvironment”. Kaity H. Tung, et al. J Immunol Sci. 2019;3(1):4-8. PMC6453147, F1
Possible Homo sapiens genes, matched automatically to the figure's text: EGFR, CD274, PDCD1

Caption: Cancer-derived exosomes participate in the generation of a tumor microenvironment (TME) through paracrine signaling and in an endocrine pathway that can influence other parts of the body, referred to as a tumor macroevironment (TMaE). Here, we use a human melanoma model to demonstrate the mechanisms in which human melanoma-derived exosomes (HMEX) use in developing a pre-metastatic niche. In the immediate TME, HMEX are released from the primary tumor to convey immunosuppression. (A) HMEX contributes to the transition of normal fibroblasts to cancer-associated fibroblasts (CAFs). (B) They also suppress monocyte maturation and induce a monocytic myeloidsuppressor cell phenotype. (C) Moreover, they display ligands (ex. programmed death-ligand 1 (PD-L1)), that inactivate T-cells through direct binding. (D) We also hypothesize that HMEX promote a pre-metastatic niche at a distant site (ex. liver) through bloodstream and lymphatic drainage to promote vascular permeability, immunosuppression and metastasis. (E-G) There, HMEX act on normal stroma by translocation of growth factor receptors (ex. EGFR) and metabolic reprogramming using microRNA (miRNA) payloads (ex. miR-155, miR-210), exhibiting a reverse Warburg effect and promoting extracellular acidification that contribute to the anergy of CD8+ T cells. In conclusion, HMEX not only create a favorable immediate environment but a macroenvironment to facilitate the metastatic process.
